Pathway figure: Scheme for changes in the molecular pattern of inflammatory signaling, antigen processing, and presentation in attacked myofibers
Paper: Inclusion Body Myositis. Jana Ivanidze, et al. Am J Pathol. 2011 Sep;179(3):1347-1359. PMC3157228, F7
Possible Homo sapiens genes, matched automatically to the figure's text: IFNGR1, IFNGR2, STAT1, PSMB8, CIITA

Caption: Scheme for changes in the molecular pattern of inflammatory signaling, antigen processing, and presentation in attacked myofibers. HLA-I molecules are up-regulated in all IBM myofibers. We show the pronounced effect of IFN-γ–induced CIITA on HLA-II by a continuous arrow and the relatively small effect of CIITA on HLA-I expression (Gobin et al, 1998) as a dotted arrow. However, the effect of CIITA cannot be held responsible for the initial IFN-γ–independent and probably ubiquitous HLA-I up-regulation. In AIBM, we found up-regulation of IFN-γ pathway components IFNGR1 and IFNGR2. The response to IFN-γ explains the up-regulation of IFN-γ–inducible genes, such as STAT1, CIITA, PSMB8, and HLA-II, in AIBM.
